Purine metabolism and related disorders
Homo sapiens pathway, WikiPathways WP4224
Classified as: disease pathway; purine metabolic pathway; adenylosuccinase lyase deficiency; Lesch-Nyhan syndrome; inborn error of purine-pyrimidine metabolism pathway; adenine phosphoribosyltransferase deficiency; xanthinuria type II pathway; mitochondrial DNA depletion syndrome 3; purine nucleoside phosphorylase deficiency pathway; adenosine deaminase deficiency; adenosine monophosphate deaminase deficiency pathway; Lesch-Nyhan syndrome pathway

Overview of purine metabolism and related diseases. Disorders resulting from an enzyme defect are highlighted in pink, metabolic markers are highlighted in red. Arrows indicate the directionality of chemical conversions.

On the right, the biosynthesis of IMP is depicted in more detail (adapted from: https://en.wikipedia.org/wiki/Purine_metabolism).
The color scheme for this part of the pathway is as follows: enzymes (black), coenzymes (light orange), regular substrates/metabolites (blue), additional substrates (dark green), metal ions(turquoise), inorganic molecules (light purple).

This pathway was inspired by Ed. 5, Chapter 13 from the book of Blau (Ed. 4 Chapter 41) (ISBN 9783030677268). A similar version without the disorders and with biomarkers visualised with arrows can be found here.

Proteins on this pathway have targeted assays available vH₂Oia the CPTAC Assay Portal

How the pathway is wired:
- [MOCO biosynthesis] -> Moco (inactive)
- Moco (inactive) => Moco (active) (catalysed by MOCOS; linked disease: Xanthinuria, type II; Rhea 42637; PMID 23539623)
- Moco (active) binds Moco:XO (XDH) complex
- Moco (active) binds Moco:AO (AOX1) complex
- auglurant -| GRM5 (negative allosteric modulator; PMID 28939686)
- auglurant => 6-oxopyrimidine (M1) (catalysed by Moco:XO (XDH) complex, Moco:AO (AOX1) complex; Oxidation; PMID 28939686)
- [Methionine metabolism and disorders] -> Methionine
- Ribose-5-P => PRPP + Phosphoribosylpyrophosphate synthetase superactivity (catalysed by PRPS1, PRPPs; linked disease: Phosphoribosylpyrophosphate synthetase 1 defects)
- PRPP -> 5-PRA (dashed line)
- PRPP => SAICARP (dashed line)
- 5-PRA + (ATP, Gln) + Mg²⁺ => GAR + (ADP, P(i)) (catalysed by GART(E1); Rhea 17454; This reaction will be updated by Rhea end of July)
- GAR + N(10)-formyl-THF => FGAR + THF (catalysed by GART(E2); Rhea 15054)
- FGAR + (ATP, Gln, H₂O) + Mg²⁺ => FGAM + (ADP, Glu, P(i)) (catalysed by PFAS; Rhea 17130)
- FGAM + ATP + Mg²⁺ => AIR + (ADP, P(i)) (catalysed by GART(E3); Rhea 23032)
- AIR + (ATP, HCO3 -) + Mg²⁺ => CAIR + (ADP, P(i)) (catalysed by PAICS(E1); Rhea 10794)
- CAIR => AIR (Rhea 10793)
- CAIR + (ATP, Asp) + Mg²⁺ => SACAIR + (ADP, P(i)) (catalysed by PAICS(E2); Rhea 22629)
- SACAIR => CAIR (Rhea 22630)
- SACAIR => AICARP + Fumarate (catalysed by ADSL; Rhea 23921)
- AICARP -> AICARP (dashed line)
- AICARP => AICA-riboside
- AICARP => FAICARP (catalysed by ATIC; linked disease: AICAr transformylase/ IMP cyclohydrolase deficiency; Rhea 22193)
- FAICARP => IMP (catalysed by ATIC; linked disease: AICAr transformylase/ IMP cyclohydrolase deficiency; Rhea 18447)
- IMP => S-AMP (catalysed by ADSS (ADSS2); Rhea 15754)
- IMP => XMP (catalysed by IMPDH1; linked disease: IMP dehydrogenase deficiency; Rhea 11709)
- IMP => Inosine (Rhea 27719)
- S-AMP => Succinyladenosine
- S-AMP => AMP (catalysed by ADSL; linked disease: Adenyl- succinate lyase deficiency; Rhea 16854)
- AMP => ADP (Rhea 11462)
- AMP => IMP (catalysed by AMPD1; linked disease: AMP deaminase deficiency; Rhea 14778)
- AMP => Adenosine (Rhea 29376)
- ADP => ATP (Rhea 30657)
- ADP => dADP (catalysed by RR, RRM2B; linked disease: Mitochondrial ribonucleotide reductase subunit 2 deficiency; Rhea 28036)
- ATP + Methionine => SAM (catalysed by MAT2A; Rhea 21081)
- dADP => dATP (Rhea 27675)
- dADP => dAMP (Rhea 23102)
- dAMP => 2'-Deoxyadenosine (Rhea 29372)
- 2'-Deoxyadenosine => Adenine + 2'-deoxyinosine (catalysed by PNP; Rhea 27743)
- Adenine => AMP (catalysed by APRT; linked disease: Adenine phospho- ribosyltransferase deficiency; Rhea 16611)
- Adenine => 2,8-Dihydroxyadenine (catalysed by XO (XDH))
- Adenosine => Inosine (catalysed by ADA; linked disease: Adenosine deaminase deficiency; Rhea 24409)
- Adenosine => Adenine (catalysed by PNP; linked disease: Purine nucleoside phosphorylase deficiency; Rhea 18670)
- Inosine => Hypoxanthine (catalysed by PNP; linked disease: Purine nucleoside phosphorylase deficiency; Rhea 16658)
- Hypoxanthine => IMP (catalysed by HPRT1; linked disease: Lesch-Nyhan Syndrome, Kelley-Seegmiller syndrome; Rhea 17975)
- Hypoxanthine => Xanthine (catalysed by XO (XDH); linked disease: Xanthinuria, Type I; Rhea 24671)
- Xanthine => Urate (catalysed by XO (XDH); linked disease: Xanthinuria, Type I; Rhea 16670)
- XMP => GMP (Rhea 18302)
- XMP => Xanthosine (Rhea 28531)
- GMP => GDP (Rhea 20781)
- GMP => Guanosine (Rhea 27715)
- GDP => GTP (Rhea 29865)
- GDP => dGDP (catalysed by RR; Rhea 28032)
- dGDP => dGTP (Rhea 27691)
- dGDP => dGMP (Rhea 12699)
- dGMP => 2-Deoxyguanosine (Rhea 19203)
- 2-Deoxyguanosine => dGMP (catalysed by DGUOK; linked disease: Deoxyguanosine kinase deficiency; Rhea 19202)
- 2-Deoxyguanosine => Guanine (catalysed by PNP; linked disease: Purine nucleoside phosphorylase deficiency; Rhea 27739)
- Guanine => GMP (catalysed by HPRT1; linked disease: Lesch-Nyhan syndrome; LNS; Rhea 25426)
- Guanine => Xanthine (Rhea 14666)
- Guanosine => Guanine (catalysed by PNP; linked disease: Purine nucleoside phosphorylase deficiency; Rhea 13234)
- Xanthosine => Xanthine (catalysed by PNP; linked disease: Purine nucleoside phosphorylase deficiency; Rhea 27639)
- SAICARP => SAICA-riboside
- SAICARP => AICARP (catalysed by ADSL; linked disease: Adenyl- succinate lyase deficiency; Rhea 23921)
- Glu stimulates GRM5 (Activation of receptor by L-Glu)
- PRPP + (Gln, H₂O) + Mg²⁺ => 5-PRA + (Glu, P(i)) (catalysed by PPAT; Rhea 14907)
- Mercaptopurine + SAM => 6-methylthiopurine (catalysed by TPMT; linked disease: Thiopurine S-methyltransferase deficiency; Rhea 12610)
- RRM2B -> RR (dashed line)
- ITP => IMP (catalysed by ITPA; linked disease: Inosine triphosphatase deficiency; Rhea 29400)
- 2'-deoxyinosine => Hypoxanthine (catalysed by PNP; linked disease: Purine nucleoside phosphorylase deficiency; Rhea 27751)

Members (23): MOCOS, AOX1, APRT, RRM2B, ATIC, ADA, ADSL, GRM5, MAT2A, PRPS1, ADSS2, IMPDH1, HPRT1, DGUOK, AMPD1, PNP, ITPA, PPAT, TPMT, XDH, GART, PFAS, PAICS

Compounds: Moco, PRPP, ATP, XMP, Methionine, SAICARP, Mg²⁺, AICA-riboside, 6-oxopyrimidine (M1), 5-PRA, AMP, Xanthosine, 2'-Deoxyadenosine, Inosine, GDP, Ribose-5-P, 6-methylthiopurine, SAICA-riboside, dGDP, Succinyladenosine, dATP, AICARP, 2,8-Dihydroxyadenine, dADP, Adenosine, dAMP, Gln, ITP, Hypoxanthine, Guanosine, auglurant, SAM, S-AMP, H₂O, Xanthine, ADP, GTP, dGTP, Mercaptopurine, Urate, Moco (inactive), Adenine, Guanine, dGMP, FAICARP, 2-Deoxyguanosine, GMP, 2'-deoxyinosine, IMP, GAR, FGAR, FGAM, AIR, CAIR, SACAIR, Glu, P(i), N(10)-formyl-THF, THF, HCO3 -, Asp, Fumarate, Moco (active)

Linked pathways: MOCO biosynthesis; Methionine metabolism and disorders
Diagram labels: Example reaction with AO and XO involved (related to exogeneous metabolism); Example reaction of thiopurine metabolism (related to exogeneous metabolism); 8 steps involved (see right for details); Subunit of
Notes on components:
- Moco: molybdenum, cofactor for XDH and ADO enzymes
- AO (AOX1): Aldehyde oxidase (AO) is a metabolizing enzyme, located in the cytosolic compartment of tissues in many organisms. AO catalyzes the oxidation of aldehydes into carboxylic acid, and in addition, catalyzes the hydrozylation of some heterocycles.[1] It can also catalyze the oxidation of both cytochrome P450 (CYP450) and monoamine oxidase (MAO) intermediate products. AO plays a very important role in the metabolization of numerous drugs.
- AO (AOX1): "Aldehyde oxidase (AO) and xanthine oxidase (XO) belong to a family of molybdo-flavoenzymes that catalyze the oxidation of nitrogen-containing aromatic heterocycles." [PMID:28939686]
- 6-oxopyrimidine (M1): Oxidize version of auglurant, N-(5-fluoropyridin-2-yl)-6-methyl-4-((6-oxo)1,6-dihydropyrimidin-5-yloxy)picolinamide, aka VU0652922; structure drawn based on Fig. 1 [PMID:28939686]
- 5-PRA: ChEBI for 5-phospho-β-D-ribosylamine that is used in the conversion from 5-PRA to GAR. The ChEBI for 5-PRA in the conversion from PRPP to 5-PRA is 58089 (5-phospho-D-ribosylamine)
- ADA: aka Adenosine deaminase
- GRM5: Metabotropic glutamate receptor 5
- ITP: is a nucleoside triphosphate(4−)
- ADSS (ADSS2): Adenylosuccinate synthetase isozyme 2
- auglurant: VU0424238 (VU238, auglurant) aka N-(5-fluoropyridin-2-yl)-6-methyl-4-(pyrimidin-5-yloxy)picolinamide
- SAM: aka S-adenosyl-L-methionine
- S-AMP: succinyladenosine monophosphate
- H₂O: Inorganic molecules
- Moco (inactive): "In addition to the dithiolene sulfurs of the pterin moiety and two oxo groups, the molybdenum atom of Moco needs the addition of a terminal inorganic sulfur to provide enzyme activity to these enzymes (55). This final step is catalyzed by the Moco sulfurase protein (ABA3 in plants and HMCS in humans) " [PMID:23539623]. HMCS is an alternative name for MOCOS (in UniProt, https://www.uniprot.org/uniprotkb/Q96EN8/entry)
- RR: ribonucleotide reductase
- GAR: ChEBI identifier will be replaced and updated by RHEA end of July
- P(i): Inorganic molecules
- HCO3 -: Inorganic molecules
- XO (XDH): aka Xanthine oxidase; "Aldehyde oxidase (AO) and xanthine oxidase (XO) belong to a family of molybdo-flavoenzymes that catalyze the oxidation of nitrogen-containing aromatic heterocycles." [PMID:28939686]
- Moco (active): "In addition to the dithiolene sulfurs of the pterin moiety and two oxo groups, the molybdenum atom of Moco needs the addition of a terminal inorganic sulfur to provide enzyme activity to these enzymes (55). This final step is catalyzed by the Moco sulfurase protein (ABA3 in plants and HMCS in humans) " [PMID:23539623]. HMCS is an alternative name for MOCOS (in UniProt, https://www.uniprot.org/uniprotkb/Q96EN8/entry)
Literature for components:
- 6-oxopyrimidine (M1): PMID 28939686
- auglurant: PMID 28939686
References:
- Blau, N. et al. (2014) 'Physician's Guide to the Diagnosis, Treatment, and Follow-Up of Inherited Metabolic Diseases, Chapter 41 ISBN 978-3-642-40337-8,. PMID 9783642403361
- R. Mendel (2013) The Molybdenum Cofactor J. Biol. Chem.. PMID 23539623
- Su, H et al. (2014) Chapter 5 Combined Immune Deficiencies https://doi.org/10.1016/B978-0-12-405546-9.00005-4. DOI 10.1016/B978-0-12-405546-9.00005-4
- Crouch RD et al. (2017) Species-Specific Involvement of Aldehyde Oxidase and Xanthine Oxidase in the Metabolism of the Pyrimidine-Containing mGlu5-Negative Allosteric Modulator VU0424238 (Auglurant). Drug Metab Dispos. PMID 28939686